Organism: Homo sapiens
Source: CORUM
Cell line: HeLa cells
Purification: two hybrid; coimmunoprecipitation; pull down
Reference: PMID 11872161

Subunits (2):
- RABEP1 (rabaptin, RAB GTPase binding effector protein 1): Rab GTPase-binding effector protein 1
- AP1G1 (adaptor related protein complex 1 subunit gamma 1): AP-1 complex subunit gamma-1

Complex: AP1G1-RABEP1 complex
Gamma1-adaptin is a subunit of the AP-1 adaptor complex of clathrin-coated vesicles derived from the trans-Golgi network (TGN). The gamma1-adaptin-Rabaptin-5 complex may play a role in membrane trafficking between the TGN and endosomes.
Synonyms: APLG1-Rababtin5 complex
Functions: trans-Golgi network; vesicle-mediated transport
